MNXR96142: 5-Hydroxy-2-oxo-4-ureido-2,5-dihydro-1H-imidazole-5-carboxylate decarboxylase, spontaneous

Reaction: CO2 + allantoin = (S)-2-oxo-4-hydroxy-4-carboxy-5-ureidoimidazoline + H(+)
Mass and charge balanced.
Compounds:
- CO2 (MNXM13; chebi:16526), CO2, charge 0, SMILES O=C=O
- allantoin (MNXM738834; chebi:15676), C4H6N4O3, charge 0, SMILES NC(=O)NC1NC(=O)NC1=O
- (S)-2-oxo-4-hydroxy-4-carboxy-5-ureidoimidazoline (MNXM1805; metacycM:CPD-5821), C5H5N4O5, charge -1, SMILES NC(=O)NC1=NC(=O)N[C@@]1(O)C(=O)[O-]
- H(+) (MNXM1; mnx:PROTON), H, charge 1, SMILES [H+]
EC numbers: 4.1.1.-

The same reaction in each source database:
- BiGG 5HPUDICDC_c (5-Hydroxy-2-oxo-4-ureido-2,5-dihydro-1H-imidazole-5-carboxylate decarboxylase, spontaneous): Allantoin + CO2 CO2 = H+ + 5-Hydroxy-2-oxo-4-ureido-2,5-dihydro-1H-imidazole-5-carboxylate
- BiGG ATS (Allantoin synthetase): CO2 CO2 + H+ + Allantoin = 5-Hydroxy-2-oxo-4-ureido-2,5-dihydro-1H-imidazole-5-carboxylate
- BiGG OHCUS (2-oxo-4-hydroxy-4-carboxy-5-ureidoimidazoline decarboxylase): Allantoin + CO2 CO2 = H+ + 5-Hydroxy-2-oxo-4-ureido-2,5-dihydro-1H-imidazole-5-carboxylate
- ModelSEED rxn04456 (2-oxo-4-hydroxy-4-carboxy-5-ureidoimidazoline decarboxylase; R06604; allantoin synthetase): H+ + 5-Hydroxy-2-oxo-4-ureido-2,5-dihydro-1H-imidazole-5-carboxylate = CO2 + Allantoin
- ModelSEED rxn30865 (RXN-6201; 2-oxo-4-hydroxy-4-carboxy-5-ureidoimidazoline decarboxylase; allantoin synthetase; reac_848): H+ + 5-Hydroxy-2-oxo-4-ureido-2,5-dihydro-1H-imidazole-5-carboxylate = CO2 + Allantoin
- ModelSEED rxn35436 (allantoin synthetase; 2-oxo-4-hydroxy-4-carboxy-5-ureidoimidazoline decarboxylase; R_ATS): H+ + 5-Hydroxy-2-oxo-4-ureido-2,5-dihydro-1H-imidazole-5-carboxylate = CO2 + Allantoin
